KCNAB1: innate immunity interactions
Curated in InnateDB. Organism: Homo sapiens.

APP interacts with KCNAB1 (physical association). protein array, PMID 21832049
Phosphorylation of KCNAB1 by SRPK1 (phosphorylation reaction; SRPK1 as enzyme, KCNAB1 as enzyme target). protein kinase assay, PMID 23602568